an inositol-1-phosphoceramide + GDP-alpha-D-mannose = a mannosylinositol-1-phospho-N-acyl-sphingoid base + GDP + H(+)
Rhea reaction RHEA:55952

Left side:
- an inositol-1-phosphoceramide [inositol phosphoceramide(1−)]: CHEBI:64916; formula C10H17NO11PR2, charge -1; SMILES *C(=O)N[C@@H](COP(=O)([O-])O[C@@H]1[C@H](O)[C@H](O)[C@@H](O)[C@H](O)[C@H]1O)[C@@H](*)O
- GDP-alpha-D-mannose [GDP-α-D-mannose(2−)]: CHEBI:57527; formula C16H23N5O16P2, charge -2; SMILES Nc1nc2c(ncn2[C@@H]2O[C@H](COP(=O)([O-])OP(=O)([O-])O[C@H]3O[C@H](CO)[C@@H](O)[C@H](O)[C@@H]3O)[C@@H](O)[C@H]2O)c(=O)[nH]1
Right side:
- a mannosylinositol-1-phospho-N-acyl-sphingoid base [mannosylinositol phosphorylceramide(1−)]: CHEBI:64997; formula C16H27NO16PR2, charge -1; SMILES *C(=O)N[C@@H](COP(=O)([O-])O[C@@H]1[C@H](O)[C@H](O)[C@@H](O)[C@H](O)[C@H]1OC1O[C@H](CO)[C@@H](O)[C@H](O)[C@@H]1O)[C@@H](*)O
- GDP [GDP(3−)]: CHEBI:58189; formula C10H12N5O11P2, charge -3; SMILES Nc1nc2c(ncn2[C@@H]2O[C@H](COP(=O)([O-])OP(=O)([O-])[O-])[C@@H](O)[C@H]2O)c(=O)[nH]1
- H(+) [hydron]: CHEBI:15378; formula H, charge 1; SMILES [H+]
Reaction SMILES (left to right): *C(=O)N[C@@H](COP(=O)([O-])O[C@@H]1[C@H](O)[C@H](O)[C@@H](O)[C@H](O)[C@H]1O)[C@@H](*)O.NC1=NC2=C(N=CN2[C@@H]2O[C@H](COP(=O)([O-])OP(=O)([O-])O[C@H]3O[C@H](CO)[C@@H](O)[C@H](O)[C@@H]3O)[C@@H](O)[C@H]2O)C(=O)N1>>*C(=O)N[C@@H](COP(=O)([O-])O[C@@H]1[C@H](O)[C@H](O)[C@@H](O)[C@H](O)[C@H]1OC1O[C@H](CO)[C@@H](O)[C@H](O)[C@@H]1O)[C@@H](*)O.NC1=NC2=C(N=CN2[C@@H]2O[C@H](COP(=O)([O-])OP(=O)([O-])[O-])[C@@H](O)[C@H]2O)C(=O)N1.[H+]
Status: approved, chemically balanced.
General form of 3 reaction(s):
- an inositol-1-phosphophytoceramide + GDP-alpha-D-mannose = a mannosylinositol-1-phosphophytoceramide + GDP + H(+) (RHEA:33855)
- an inositol-1-phosphodihydroceramide + GDP-alpha-D-mannose = a mannosylinositol-1-phosphoceramide + GDP + H(+) (RHEA:55600)
- an inositol-1-phosphoceramide + GDP-alpha-D-mannose = an alpha-mannosylinositol-1-phosphoceramide + GDP + H(+) (RHEA:66308)

Literature: PMID:12954640
